SynGO synapse annotation of Oprm1
GO-CAM causal activity model. Organism: Rattus norvegicus.
Rationale: The paper characterizes the sub cellular localization of both mu-type and delta-type opioid receptors using immuogold-silver and peroxidase labelling. Figure 1 is a quantification of the labelled profiles, showing a very high labeling rate at dendritic spines. Figure 2 presents a quantification, showing that in labelled spines, a small proportion of mu-tpye immunolabeling is at the spine apparatus. Figure 4b,c show two profiles of spines with mu-type immunoreactivity. Figure 6 is a scheme illustrating the main sub cellular localization of the receptors.. Experimental description: 'Seven adult male Sprague Dawley rats (250-350 gm; Taconic, Germantown, NY) were anesthetized with sodium pentobarbital (100 mg/kg, i.p.).'

Annotated activities:
1. activity of Oprm1 [electron microscopy, immunodetection assay: PMID 11312309]
   occurs in: spine apparatus (part of striatum) [PMID 11312309]

Gene products: Oprm1